SIGLEC5
Organism: Homo sapiens
Identifier: O15389
Protein name: Sialic acid-binding Ig-like lectin 5

Regulation collected from pathway and interaction resources:
CD300LB (CMRF35-like molecule 7) acts on SIGLEC5 [Cellinker, Wojtowicz2020; PMID 32822567]
CD300LF (CMRF35-like molecule 1) acts on SIGLEC5 [Cellinker, Wojtowicz2020; PMID 32822567]
SELPLG (P-selectin glycoprotein ligand 1) acts on SIGLEC5 [ICELLNET, connectomeDB2020; PMID 27892504]
E2F4 (Transcription factor E2F4) regulates transcription of SIGLEC5 [HTRIdb; PMID 17531812]
Binding partners, no direction known: TRIP13 [HPRD, IntAct, SPIKE; PMID 16189514, 25416956]; VAC14 [HuRI, IntAct; PMID 25416956, 32296183]

Intercellular roles and location: adhesion, cell adhesion, cell surface, intracellular, plasma membrane, plasma membrane transmembrane, receptor, transmembrane, transmembrane predicted